DDX51
Organism: Homo sapiens
Identifier: Q8N8A6
Protein name: ATP-dependent RNA helicase DDX51

Regulation collected from pathway and interaction resources:
1. ATR (Serine/threonine-protein kinase ATR) acts on DDX51 [SPIKE; PMID 17478428]
2. MYC (Myc proto-oncogene protein) activates DDX51 [SPIKE; PMID 17093053]
3. AR (Androgen receptor) regulates transcription of DDX51 [HTRIdb; PMID 20610535]

Intercellular roles and location: intracellular